Text mining of the figure suggests these Homo sapiens genes: CASP6, E2F7, MYC, CASP2, CASP3, CASP8, CASP5, CASP14, E2F3, CASP7, MAPK12, MAPK13, E2F2, CASP10, CASP9, CASP12, CASP1, E2F8, CASP4, E2F1, MAOA, E2F4, MAPK11, E2F5, MAPK14, E2F6

Caption: Proposed signaling pathways of MAO- A and R1-mediated apoptosis in the human neuroblastoma SK-N-BE(2)-C cells. Arrows and dashed lines indicate activation and repression of the following targets, respectively.
Paper: Monoamine oxidase A and repressor R1 are involved in apoptotic signaling pathway. Xiao-Ming Ou, et al. Proc Natl Acad Sci U S A. 2006 Jul 18;103(29):10923-10928. PMC1544150, F7
Pathway figure: Proposed signaling pathways of MAO- A and R1-mediated apoptosis in the human neuroblastoma SK-N-BE(2)-C cells
